Benedict2011 - Genome-scale metoblic network of Methanosarcina acetivorans (iMB745) (BioModels BIOMD0000001097): genome-scale metabolic model of Methanosarcina acetivorans
Benedict2011 - Genome-scale metoblic network of Methanosarcina acetivorans (iMB745)
This model is described in the article:
Genome-scale metabolic reconstruction and hypothesis testing in the methanogenic archaeon Methanosarcina acetivorans C2A.
Benedict MN, Gonnerman MC, Metcalf WW, Price ND.
J. Bacteriol. 2012 Feb; 194(4): 855-865
Methanosarcina acetivorans strain C2A is a marine methanogenic archaeon notable for its substrate utilization, genetic tractability, and novel energy conservation mechanisms. To help probe the phenotypic implications of this organism's unique metabolism, we have constructed and manually curated a genome-scale metabolic model of M. acetivorans, iMB745, which accounts for 745 of the 4,540 predicted protein-coding genes (16%) in the M. acetivorans genome. The reconstruction effort has identified key knowledge gaps and differences in peripheral and central metabolism between methanogenic species. Using flux balance analysis, the model quantitatively predicts wild-type phenotypes and is 96% accurate in knockout lethality predictions compared to currently available experimental data. The model was used to probe the mechanisms and energetics of by-product formation and growth on carbon monoxide, as well as the nature of the reaction catalyzed by the soluble heterodisulfide reductase HdrABC in M. acetivorans. The genome-scale model provides quantitative and qualitative hypotheses that can be used to help iteratively guide additional experiments to further the state of knowledge about methanogenesis.

The model has 825 reactions, 715 metabolites and 745 genes. Metabolites by compartment: cytoplasm 646, extracellular 69.

Subsystems (reactions, genes):
- Reactions with no subsystem: 663, 578
- Transport reactions: 93, 170
- Exchange and demand reactions: 69, 0